# Phosphatidylcholine biosynthesis (PW002720)

Organism: Saccharomyces cerevisiae S288C
Source: YMDB

## Proteins
Phosphatidylethanolamine N-methyltransferase (PEM1, YGR157W, P05374); Methylene-fatty-acyl-phospholipid synthase (OPI3, YJR073C, P05375)

## Metabolites
S-Adenosylhomocysteine; S-Adenosylmethionine; S-Adenosyl-L-methionine; hydron; PC(14:0/14:0); PE-NMe2(14:0/14:0); PE-NMe(14:0/14:0); PE(14:0/14:0)

## Reactions of these enzymes among the pathway's metabolites
1. PE(14:0/14:0) + S-Adenosyl-L-methionine => PE-NMe(14:0/14:0) + hydron + S-Adenosylhomocysteine; enzyme: Phosphatidylethanolamine N-methyltransferase (PEM1)
2. PE-NMe(14:0/14:0) + S-Adenosyl-L-methionine => PE-NMe2(14:0/14:0) + S-Adenosylhomocysteine + hydron; enzyme: Methylene-fatty-acyl-phospholipid synthase (OPI3)
3. PE-NMe2(14:0/14:0) + S-Adenosyl-L-methionine => S-Adenosylhomocysteine + hydron + PC(14:0/14:0); enzyme: Methylene-fatty-acyl-phospholipid synthase (OPI3)
4. PE-NMe2(14:0/14:0) + S-Adenosylmethionine => S-Adenosylhomocysteine + Hydrogen Ion + PC(14:0/14:0); enzyme: Methylene-fatty-acyl-phospholipid synthase (OPI3)
5. PE-NMe(14:0/14:0) + S-Adenosylmethionine => PE-NMe2(14:0/14:0) + S-Adenosylhomocysteine + Hydrogen Ion; enzyme: Methylene-fatty-acyl-phospholipid synthase (OPI3)
6. PE(14:0/14:0) + S-Adenosylmethionine => PE-NMe(14:0/14:0) + Hydrogen Ion + S-Adenosylhomocysteine; enzyme: Phosphatidylethanolamine N-methyltransferase (PEM1)